Rad54l (MGI:MGI:894697)
GO-CAM causal activity model. Organism: Mus musculus.

Annotated activities:
- Rad54l acts causally upstream of or within double-strand break repair via homologous recombination [PMID 19061978]
- Rad54l acts causally upstream of or within response to xenobiotic stimulus [PMID 16428451]
- Rad54l acts causally upstream of or within DNA damage response [PMID 19061978]
- Rad54l acts causally upstream of or within determination of adult lifespan [PMID 19061978]
- Rad54l acts causally upstream of or within response to ionizing radiation [PMID 20150414]
- Rad54l acts causally upstream of or within chromosome organization [PMID 15175260]
- Rad54l acts causally upstream of or within double-strand break repair [PMID 15175260]